Organism: Homo sapiens

Regulation collected from pathway and interaction resources:
TGFB1 (Transforming growth factor beta-1 proprotein) acts on [this gene product] [HPRD, ICELLNET, connectomeDB2020; PMID 15247411, 30252131, 21170088]
JAG1 (Protein jagged-1) acts on [this gene product] [CellPhoneDB, ICELLNET; PMID 35922511]
JAG2 (Protein jagged-2) acts on [this gene product] [CellPhoneDB, ICELLNET; PMID 35922511]

Intercellular roles and location: cell surface, extracellular, intracellular, ligand, ligand regulator, plasma membrane transmembrane, receptor, secreted, transmembrane, transmembrane predicted

Target: VASN
Identifier: Q6EMK4
Protein name: Vasorin